Xylan degradation in Aspergillus fumigatus (strain CBS 144.89 / FGSC A1163 / CEA10) (Neosartorya fumigata)

Class: Glycan degradation

Member: Probable exo-1,4-beta-xylosidase bxlB, gene bxlB, UniProt B0Y0I4, EC 3.2.1.37
  Hydrolysis of (1->4)-beta-D-xylans, to remove successive D-xylose residues from the non-reducing termini.
  Location: Secreted
  Function: Xylan 1,4-beta-xylosidase involved in the hydrolysis of xylan, a major structural heterogeneous polysaccharide found in plant biomass representing the second most abundant polysaccharide in the biosphere, after cellulose.
Member: Probable endo-1,4-beta-xylanase A, gene xlnA, UniProt B0XXF3, EC 3.2.1.8
  Endohydrolysis of (1->4)-beta-D-xylosidic linkages in xylans.
  Location: Secreted
  Function: Endo-1,4-beta-xylanase involved in the hydrolysis of xylan, a major structural heterogeneous polysaccharide found in plant biomass representing the second most abundant polysaccharide in the biosphere, after cellulose.
Member: Probable endo-1,4-beta-xylanase B, gene xlnB, UniProt B0Y8Q8, EC 3.2.1.8
  Endohydrolysis of (1->4)-beta-D-xylosidic linkages in xylans.
  Location: Secreted
  Function: Endo-1,4-beta-xylanase involved in the hydrolysis of xylan, a major structural heterogeneous polysaccharide found in plant biomass representing the second most abundant polysaccharide in the biosphere, after cellulose.
Member: Probable endo-1,4-beta-xylanase C, gene xlnC, UniProt B0Y6E0, EC 3.2.1.8
  Endohydrolysis of (1->4)-beta-D-xylosidic linkages in xylans.
  Location: Secreted
Member: Probable exo-1,4-beta-xylosidase xlnD, gene xlnD, UniProt B0XP71, EC 3.2.1.37
  Hydrolysis of (1->4)-beta-D-xylans, to remove successive D-xylose residues from the non-reducing termini.
  Location: Secreted
